Organism: Mus musculus
Source: PhosphoSitePlus regulatory sites

Modified sites with a known effect (1):
- Y1982 phosphorylation: ENPLFPIyENVNPEY | function: molecular association, regulation | process: cytoskeletal reorganization | protein binding: GRB2 (induced); Fyn (induced) | PMID 20398064

Protein: Ptprb (protein tyrosine phosphatase receptor type B)
Protein type: EC 3.1.3.48; Membrane protein, integral; Motility/polarity/chemotaxis; PHOSPHATASE; Receptor protein phosphatase, tyrosine
UniProt: B2RU80
